Type: chemical
Organism: Homo sapiens

Targets:
1. [this chemical] down-regulates the activity of ACHE by chemical inhibition. PMID 17888667

Regulator: 4'-((2-Butyl-4-oxo-1,3-diazaspiro[4.4]non-1-en-3-yl)methyl)-[1,1'-biphenyl]-2-carbonitrile
Identifier: CID:9843116